MNXR119089: reaction in the MetaNetX namespace

Reaction: NAD(P) + 3,4-dihydroxy-2-methyl-4-[(2E,6E)-farnesyl]-3,4-dihydroquinoline 1-oxide = NAD(P)H + 4-hydroxy-2-methyl-3-oxo-4-[(2E,6E)-farnesyl]-3,4-dihydroquinoline 1-oxide
Not balanced or not checked.
Compounds:
- NAD(P) (MNXM137; metacycM:NAD-P-OR-NOP), C21H25N7O14P2*, charge -1, SMILES [*]O[C@@H]1[C@H](O)[C@@H](COP(=O)([O-])OP(=O)([O-])OC[C@H]2O[C@@H]([N+]3=CC=CC(C(N)=O)=C3)[C@H](O)[C@@H]2O)O[C@H]1N1C=NC2=C(N)N=CN=C21
- 3,4-dihydroxy-2-methyl-4-[(2E,6E)-farnesyl]-3,4-dihydroquinoline 1-oxide (MNXM162452; chebi:90786), C25H35NO3, charge 0, SMILES CC(C)=CCC/C(C)=C/CC/C(C)=C/CC1(O)C2=C(C=CC=C2)[N+]([O-])=C(C)C1O
- NAD(P)H (MNXM162231; metacycM:NADH-P-OR-NOP), C21H26N7O14P2*, charge -2, SMILES [*]O[C@@H]1[C@H](O)[C@@H](COP(=O)([O-])OP(=O)([O-])OC[C@H]2O[C@@H](N3C=CCC(C(N)=O)=C3)[C@H](O)[C@@H]2O)O[C@H]1N1C=NC2=C1N=CN=C2N
- 4-hydroxy-2-methyl-3-oxo-4-[(2E,6E)-farnesyl]-3,4-dihydroquinoline 1-oxide (MNXM162275; chebi:90785), C25H33NO3, charge 0, SMILES CC(C)=CCC/C(C)=C/CC/C(C)=C/CC1(O)C(=O)C(C)=[N+]([O-])C2=C1C=CC=C2

The same reaction in each source database:
- MetaCyc RXN-15030: 3,4-dihydroxy-2-methyl-4-farnesyl-3H-quinolin-1-ium-1-olate + NAD(P)+ <= 4-hydroxy-2-methyl-3-oxo-4-farnesyl-3,4-dihydroquinoline-1-oxide + NAD(P)H + H+
- ModelSEED rxn44308: NAD-P-OR-NOP + 3,4-dihydroxy-2-methyl-4-farnesyl-3H-quinolin-1-ium-1-olate = H+ + NADH-P-OR-NOP + 4-hydroxy-2-methyl-3-oxo-4-farnesyl-3,4-dihydroquinoline-1-oxide
